Translational regulation in response to glucose availability: The presence of glucose results in the activation of PKA promoting high levels of protein biogenesis
Protein Kinases at the Intersection of Translation and Virulence. Jay Leipheimer, et al. Front Cell Infect Microbiol. 2019;9:318. PMC6749009, Figure 3

Translational regulation in response to glucose availability: The presence of glucose results in the activation of PKA promoting high levels of protein biogenesis. At the translational level, this may be achieved through the phosphorylation of Dcp1/2 or Pat1. Phosphorylation of the decapping enzymes may weaken interactions with the 5′ cap, instead allowing the translational machinery to associate with the mRNA. PKA may also act to stimulate translation through post-translational modifications of Pab1. Snf1 kinase is known to promote the transcription of the alternative carbon utilization pathway. Long term effects of its deletion may promote a proteome that is already preadapted to glucose mediated translational suppression.

Text mining of the figure suggests these Homo sapiens genes: PRKAR2A, PRKAR1B, PABPC1, PRKAR2B, ACE, DCP2, PRKAR1A, PRKACA, PRKACB, PRKACG
